Decreased, PPAR-beta activation leads to Decreased, HSD17B10 expression
Key event relationship 259, AOP-Wiki
Upstream event: Decreased, PPAR-beta activation
Downstream event: Decreased, HSD17B10 expression

Part of:
- Peroxisomal Fatty Acid Beta-Oxidation Inhibition Leading to Steatosis (AOP 36)